Pathway figure: NO can both protect and sensitize cells to excitotoxic cell death through a mitochondrial pathway
Paper: Nitric Oxide in Health and Disease of the Nervous System. Andrew B. Knott, et al. Antioxid Redox Signal. 2009 Mar;11(3):541-553. PMC2933573, FIG. 2

Caption: NO can both protect and sensitize cells to excitotoxic cell death through a mitochondrial pathway. (A) NO plays a key role in excitotoxic pathways mediated by NMDA Ca2+ channels. Under normal physiologic conditions, NO (after converting to NO+) S-nitrosylates NMDA receptors, blocks Ca2+ influx, and promotes cell survival. (B) When mtNOS is responsible for the majority of NOS activity (as is the case in immature neurons), Ca2+ enters mitochondria and stimulates NO production by mtNOS. NO inhibits the respiratory chain, which reduces the mitochondrial membrane potential, collapses the ion gradient, and decreases entry of Ca2+ into the mitochondria. Decreased Ca2+ influx causes a decrease in mtNOS activity and NO production, promoting cell survival. (C) When cytosolic nNOS is the primary producer of NO (as is the case in mature neurons), Ca2+ entry through overactive NMDA channels stimulates nNOS, and NO can then enter the mitochondria and directly inhibit complex IV (cytochrome c oxidase; COX) of the respiratory chain, which leads to a block of ATP production and eventual cell death due to energetic failure. In contrast to pathway B, no feedback loop is present to protect the cell from damage. (For interpretation of the references to color in this figure legend, the reader is referred to the web version of this article at www.liebertonline.com/ars).
